Curated chemical-gene interactions, Comparative Toxicogenomics Database
Organism: Rattus norvegicus

The compound analog results in decreased phosphorylation of protein:
- Mapk1, Mapk3 (PMID 27473261)

Effects on cell and tissue processes:
- the compound analog results in increased positive regulation of cysteine-type endopeptidase activity involved in execution phase of apoptosis, in Neuroglia, Cell Line, Tumor (PMID 27473261)
- the compound analog results in increased positive regulation of necrotic cell death, in Neuroglia, Cell Line, Tumor (PMID 27473261)
- the compound analog affects reactive oxygen species metabolic process, in Neuroglia, Cell Line, Tumor (PMID 27473261)
- [the compound analog affects reactive oxygen species metabolic process] which results in decreased abundance of Reactive Oxygen Species, in Neuroglia, Cell Line, Tumor (PMID 27473261)

Compound: Anthraquinones (MeSH D000880)
